GAIT complex (interferon (IFN)-gamma-activated inhibitor of translation)
Signalling relations curated in SPIKE. Organism: Homo sapiens.
interferon (IFN)-gamma-activated inhibitor of translation complex

- Complex with members: RPL13A
- Downstream: GAIT complex inhibits (-) DAPK3 by translational regulation [Mukhopadhyay 2008, PMID 18995835]
- Downstream: GAIT complex inhibits (-) Inflammatory Genes by transcription regulation [Mukhopadhyay 2009, PMID 19535251]
- Downstream: GAIT complex inhibits (-) DAPK1 by translational regulation [Mukhopadhyay 2008, PMID 18995835]